Organism: Homo sapiens
Category: Metabolite Pathway / Drug Action

Description
Fosamprenavir is an antiretroviral agent and prodrug of amprenavir used for the treatment and postexposure prophylaxis of human immunodeficiency virus (HIV-1) infection. Fosamprenavir is a prodrug that is rapidly hydrolyzed to amprenavir by cellular phosphatases in the gut epithelium as it is absorbed. Amprenavir is a protease inhibitor with activity against Human Immunodeficiency Virus Type 1 (HIV-1). It is transported into the blood then to the infected cells where it inhibits HIV-1 protease. The HIV virus binds and penetrates host cell. Viral RNA is transcribed into viral DNA via reverse transcriptase. Viral DNA enters the host nucleus and is integrated into the host DNA via integrase. The DNA is then transcribed, creating viral mRNA. Viral mRNA is translater into the gag-pol polyprotein. HIV protease is synthesized as part of the Gag-pol polyprotein, where Gag encodes for the capsid and matrix protein to form the outer protein shell, and Pol encodes for the reverse transcriptase and integrase protein to synthesize and incorporate its genome into host cells. HIV-1 protease cleaves the Gag-pol polyprotein into 66 molecular species, including HIV-1 protease, integrase, and reverse transcriptase. Amprenavir inhibits HIV-1 protease. This inhibition prevents the HIV virion from fully maturing and becoming infective. Using the lipid bilayer of the host cell, a virus is formed and released. The inhibition of HIV-1 protease prevents the necessary molecular species from forming, therefore preventing maturation and activation of viral particles. This forms immature, non-infectious viral particles, therefore, Amprenavir prevents the virus from reproducing.

Proteins
Canalicular multispecific organic anion transporter 2 (ABCC3, O15438); Solute carrier family 15 member 1 (SLC15A1, P46059); Serine/threonine-protein phosphatase 5 (PPP5C, P53041)

Compounds and other labels in the diagram
Amprenavir; Fosamprenavir; Inhibition; Magnesium; Manganese; Phosphate; Protein; Reverse Transcriptase; Water

References
PMID 23754941, PMID 34861941, PMID 17849388, PMID 10390223, PMID 10436772, PMID 18373851, PMID 14982766, PMID 18042502, PMID 29126136, PMID 7896779, PMID 15057823

Pathway: Fosamprenavir Action Pathway (SMP0125938, PW127510)